Source: MetaCyc pathway diagram

Processes:
1. a sulfurated [sulfur carrier] + a [CysO sulfur-carrier protein]-Gly-Gly-adenylate + A(H2) => AMP + a [CysO sulfur-carrier protein]-thiocarboxylate + A + an unsulfurated [sulfur carrier] + H+
2. 3-phospho-L-serine + a [CysO sulfur-carrier protein]-thiocarboxylate => phosphate + a [CysO sulfur-carrier protein]-Gly-NH-CH2-C(O)-S-L-cysteine
   catalysed by: CysM
3. a [CysO sulfur-carrier protein]-Gly-NH-CH2-C(O)-S-L-cysteine + H2O => H+ + cys + a [CysO sulfur-carrier protein]-Gly-Gly
   catalysed by: Mec
4. H+ + ATP + a [CysO sulfur-carrier protein]-Gly-Gly => a [CysO sulfur-carrier protein]-Gly-Gly-adenylate + diphosphate

Pathway name: L-cysteine biosynthesis V (mycobacteria)

Identifier: PWY-7289
